Bacteriohopanetetrol-acetylglucosamine + H2O <=> Bacteriohopanetetrol-glucosamine + Acetate
KEGG reaction R11116

Equation
Bacteriohopanetetrol-acetylglucosamine + H2O <=> Bacteriohopanetetrol-glucosamine + Acetate

Compounds
* H2O (C00001, H2O)
* Acetate (C00033, C2H4O2)
* Bacteriohopanetetrol-acetylglucosamine (C21120, C43H75NO9)
* Bacteriohopanetetrol-glucosamine (C21121, C41H73NO8)
